New Insights into Dietary Pterostilbene: Sources, Metabolism, and Health Promotion Effects
New Insights into Dietary Pterostilbene: Sources, Metabolism, and Health Promotion Effects. Sanjushree Nagarajan, et al. Molecules. 2022 Oct;27(19):6316. PMC9571692, F1

Nrf-2-mediated antioxidant pathway of pterostilbene: Activation and phosphorylation of Nrf-2 signaling is the major mechanism through which the antioxidative response is induced by PTS. Ubiquitination mediated by Cullin-3 (CUL-3) leads to the proteasomal degradation of Nrf-2. PTS inhibits the ubiquitin–proteasome system, thereby increasing the accumulation of Nrf-2. PTS also enables the phosphorylation of Nrf-2, which is critical in the nuclear translocation of the transcription factor. Moreover, PTS phosphorylates and activates the ERK signaling pathway, which mediates the dissociation of Keap-1, resulting in Nrf-2 activation. Furthermore, PTS stimulates the binding of Keap-1 and p62, which enhances the activation of Nrf2. Following its activation and nuclear translocation, Nrf-2 binds to ARE and induces the expression of antioxidant enzymes, which in turn critically attenuate oxidative damage in host cells.

Text mining of the figure suggests these Homo sapiens genes: CUL3, CAT, NQO1
